histicorrugatin biosynthetic gene cluster from Pseudomonas thivervalensis (MIBiG BGC0002422)

Organism: Pseudomonas thivervalensis (NCBI taxon 86265)
Biosynthetic class: NRPS, Type I
Locus: LT629691.1, positions 1634212-1678052
Annotation: completeness unknown, quality questionable.

Compounds
histicorrugatin: class Linear, Lipopeptide; SMILES CCCCCCCC(N[C@@H]([C@H](O)C1=CNC=N1)C(N[C@@H](CCN)C(N[C@@H](CCCN)C(N[C@@H](CO)C(N[C@@H](CO)C(N[C@@H]([C@H](O)C(O)=O)C(N[C@@H](CCN)C(N[C@@H]([C@H](O)C2=CNC=N2)C(O)=O)=O)=O)=O)=O)=O)=O)=O)=O

Genes, in cluster order
SAMN04490204_1451 (SDF67204.1; 473 aa, - strand): diaminobutyrate aminotransferase apoenzyme. predicted role: biosynthetic, additional; domain order Aminotran_3
SAMN04490204_1452 (SDF67234.1; 687 aa, - strand): TonB-dependent siderophore receptor. predicted role: transport
SAMN04490204_1453 (SDF67262.1; 325 aa, + strand): Taurine dioxygenase, alpha-ketoglutarate-dependent. predicted role: biosynthetic; domain order TauD
SAMN04490204_1454 (SDF67296.1; 1142 aa, + strand): Acyl-CoA synthetase (AMP-forming)/AMP-acid ligase II. predicted role: biosynthetic; domain order CAL_domain - Condensation_LCL
SAMN04490204_1455 (SDF67324.1; 348 aa, + strand): Taurine dioxygenase, alpha-ketoglutarate-dependent. predicted role: biosynthetic; domain order TauD
SAMN04490204_1456 (SDF67357.1; 1020 aa, + strand): amino acid adenylation domain-containing protein. predicted role: biosynthetic; domain order Condensation_LCL - AMP-binding - PCP
SAMN04490204_1457 (SDF67386.1; 4644 aa, + strand): non-ribosomal peptide synthase domain TIGR01720/amino acid adenylation domain-containing protein. predicted role: biosynthetic; domain order NRPS-COM_Nterm - Condensation_DCL - AMP-binding - PCP - Condensation_LCL - AMP-binding - PCP - Condensation_LCL - AMP-binding - PCP - Condensation_LCL - AMP-binding - PCP - Epimerization
SAMN04490204_1458 (SDF67417.1; 3033 aa, + strand): amino acid adenylation domain-containing protein. predicted role: biosynthetic; domain order NRPS-COM_Nterm - Condensation_DCL - AMP-binding - PCP - Condensation_LCL - Condensation_DCL - AMP-binding - PCP - Condensation_LCL
SAMN04490204_1459 (SDF67448.1; 167 aa, + strand): Condensation domain-containing protein. predicted role: biosynthetic, additional; domains Condensation
SAMN04490204_1460 (SDF67478.1; 1109 aa, + strand): Phosphopantetheine attachment site. predicted role: biosynthetic; domain order AMP-binding - PCP - Thioesterase
SAMN04490204_1461 (SDF67506.1; 547 aa, + strand): putative ATP-binding cassette transporter. predicted role: transport
SAMN04490204_1462 (SDF67539.1; 195 aa, - strand): ferric iron reductase protein FhuF
SAMN04490204_1463 (SDF67574.1; 567 aa, + strand): putative ATP-binding cassette transporter. predicted role: transport

References: PMID 27007713